References for The Peroxysomal Membrane Porin 4 (PxMP4) Family (TC 1.B.69)

Beasley, H.K., T.A. Rodman, G.V. Collins, A. Hinton, Jr, and V. Exil. (2021). TMEM135 is a Novel Regulator of Mitochondrial Dynamics and Physiology with Implications for Human Health Conditions. Cells 10:.
Beck, R., F. Adolf, C. Weimer, B. Bruegger, and F.T. Wieland. (2009). ArfGAP1 activity and COPI vesicle biogenesis. Traffic 10: 307-315.
Visser, W.F., C.W. van Roermund, L. Ijlst, H.R. Waterham, and R.J. Wanders. (2007). Metabolite transport across the peroxisomal membrane. Biochem. J. 401: 365-375.
Wang, H., H. Liu, W. Dai, S. Luo, C.I. Amos, J.E. Lee, X. Li, Y. Yue, H. Nan, and Q. Wei. (2021). Association of genetic variants of and in the peroxisome pathway with cutaneous melanoma-specific survival. Ann Transl Med 9: 396.
Zhang, X., M. Wu, H. Xiao, M.T. Lee, L. Levin, Y.K. Leung, and S.M. Ho. (2010). Methylation of a single intronic CpG mediates expression silencing of the PMP24 gene in prostate cancer. Prostate 70: 765-776.